Fur regulon
Clostridium bartlettii DSM 16795, RegPrecise 3

Biological process: Iron homeostasis
Effector: Iron ion, (Fe2+)
Regulator family: FUR
Regulator locus tag: CLOBAR_02180
Regulog: Fur - Clostridia-2
Regulator type: Transcription factor
Regulation mode: repressor
Size: 12 genes in 5 operons
Method: comparative genomics reconstruction; positions are relative to the first gene's start codon

Regulated operons:
- CLOBAR_00960-CLOBAR_00959-CLOBAR_00958-CLOBAR_00957. Site: AATGATAATCGTTATCATG at -115 (score 5.6). Genes: CLOBAR_00960: Iron compound ABC uptake transporter permease protein; CLOBAR_00959: Iron compound ABC uptake transporter permease protein; CLOBAR_00958: Iron compound ABC uptake transporter ATP-binding protein; CLOBAR_00957: Iron compound ABC uptake transporter substrate-binding protein.
- fhuD-fhuB-fhuG-fhuC. Site: ATTGATAATCATTATTAAT at -41 (score 6.1). Genes: fhuD (CLOBAR_00861): Ferrichrome-binding protein; fhuB (CLOBAR_00860): Ferrichrome transport system permease protein FhuB (TC 3.A.1.14.3); fhuG (CLOBAR_00859): Ferrichrome ABC transporter permease; fhuC (CLOBAR_00858): Ferrichrome transport ATP-binding protein FhuC (TC 3.A.1.14.3).
- CLOBAR_01994. Sites: AATTATTATCATTATCAAT at -67 (score 5.4); GGTGATAATAATTATCAAT at -35 (score 5.2). Genes: CLOBAR_01994: Conserved protein.
- PF10087. Sites: ACTGATAAATATTATCAAT at -163 (score 5.4); AATGATAATCAGTATCATT at -103 (score 6). Genes: PF10087 (CLOBAR_01156): Uncharacterized protein conserved in bacteria (DUF2325).
- feoA-feoB. Site: TATGAAAATGAATTTCATT at -30 (score 5.7). Genes: feoA (CLOBAR_00324): Ferrous iron transport protein A; feoB (CLOBAR_00323): Ferrous iron transport protein B.
